OptFlux repository model iNF518: Putative
Organism: Lactococcus lactis
1 reaction and 1 gene.

1. N acetylmannosamine 6 phoshpate epimerase (AMANAPE)
   N Acetyl D mannosamine 6 phosphate → N Acetyl D glucosamine 6 phosphate  (cytoplasm)
   Genes: llmg_1317